Causal activity model. Organism: Saccharomyces cerevisiae S288C.

1. activity of FMP46 [no data found: GO_REF:0000015]
   part of: negative regulation of transport [PMID 21912684]

Gene products: FMP46

Model: enabled by FMP46 Scer